Pathway figure: Schematic illustration of a molecular signaling pathway to skeletal muscle atrophy during limb immobilization
Paper: Control of skeletal muscle atrophy in response to disuse: clinical/preclinical contentions and fallacies of evidence. Philip J. Atherton, et al. Am J Physiol Endocrinol Metab. 2016 Sep 1;311(3):E594-E604. PMC5142005, F4
Automatic matches of the figure's words to Homo sapiens gene names (unchecked): ATF4, TP53, TP63, TP73, CDKN1A, TCEAL1, NSG1, H3P16

Caption: Schematic illustration of a molecular signaling pathway to skeletal muscle atrophy during limb immobilization. ATF4, activating transcription factor 4.
